GM4 (cpd03653) in ModelSEED biochemistry

formula C36H62N2O16R, charge -1, mass 779.0; SMILES *C(=O)N[C@@H](CO[C@@H]1O[C@H](CO)[C@H](O)[C@H](O[C@]2(C(=O)[O-])C[C@H](O)[C@@H](NC(C)=O)[C@H]([C@H](O)[C@H](O)CO)O2)[C@H]1O)[C@H](O)/C=C/CCCCCCCCCCCCC

Synonyms: Ganglioside GM4(1-); N-Acetylneuraminyl-galactosylceramide; N-acetyl-alpha-neuraminosyl-(2->3)-beta-D-galactosyl-(1<->1')-N-acylsphingosine; Neu5Ac-alpha2->3Gal-beta1->1'Cer; alpha-Neu5NAc-(2->3)-beta-D-Gal-(1<->1')-Cer(2-); alpha-Neu5NAc-(2->3)-beta-D-Galp-(1<->1')-Cer(2-); ganglioside GM4 (d18:1(4E))

KEGG C06128, G00317; ChEBI 78482

Formed in:
- Neu5Ac + Cerebroside <=> H2O + GM4 (rxn02821, EC 3.2.1.18)
- Cerebroside + N-Acetyl-alpha-neuraminate <=> H2O + GM4 (rxn15442, EC 3.2.1.18)
- Cerebroside + N-Acetyl-beta-neuraminate <=> H2O + GM4 (rxn15443, EC 3.2.1.18)
- CMP-N-acetylneuraminate + Cerebroside <=> CMP + H+ + GM4 (rxn52473)
Consumed in:
- CMP-N-acetylneuraminate + GM4 <=> CMP + H+ + N-acetyl-alpha-neuraminosyl-(2->8)-N-acetyl-alpha-neuraminosyl-(2->3)-beta-D-galactosyl-(1<->1')-N-acylsphing-4-enine (rxn52718)